Pathway figure: Accumulation of bioactive molecules and protectants in response to Tulasnella calospora
Paper: Interaction With Fungi Promotes the Accumulation of Specific Defense Molecules in Orchid Tubers and May Increase the Value of Tubers for Biotechnological and Medicinal Applications: The Case Study of Interaction Between Dactylorhiza sp. and Tulasnella calospora. Romana Hampejsová, et al. Front Plant Sci. 2022;13:757852. PMC9282861, F7

Caption: Accumulation of bioactive molecules and protectants in response to T. calospora. (A) Integration of metabolomic and proteomic data. Joint pathway analysis by MetaboAnalyst 5.0. (B) Estimation of total phenolic content. GAE, gallic acid equivalents. Data represent the means and standard deviation of at least four biological replicates (tubers of four inoculated plants and five mock-treated controls). (C) Expected metabolic flux based on integration of proteomics and metabolomics data. Statistically significant differences (Student’s t-test) at p < 0.1 (*) and p < 0.01 (**). (D) Relative auxin content in orchid tubers. Data represent the means and standard deviation of at least four biological replicates (tubers of four inoculated plants and five mock-treated controls) and were normalized to the auxin content in mock-treated tubers (48 ± 42 ng g−1 DW). For details, see and .
